Pathway figure: Schematic presentation of pathogenic mechanisms of diabetic retinopathy (DR)
Paper: PPARα Agonist Oral Therapy in Diabetic Retinopathy. Yohei Tomita, et al. Biomedicines. 2020 Oct;8(10):433. PMC7589723, F1
Candidate Homo sapiens genes, from OCR of the figure and alias matching: PRKCA, PRKCE, PRKCG, PRKCH, PRKCQ, PRKCB, PRKCD, PRKCI, PRKCZ, PRKD3

Caption: Schematic presentation of pathogenic mechanisms of diabetic retinopathy (DR). Hyperglycemia-induced metabolic stresses, such as mitochondrial oxidative stress, activation of protein kinase C (PKC) pathway, accumulation of advanced glycation end products (AGEs) and inflammation, induce impairment of crosstalk between neurons, glia and vasculatures through glial activation, vascular dysfunction and neuronal dysfunction. Retinal hypoxia induced by vascular dysfunction causes retinal neovascularization which worsens neuronal dysfunction in the retina, finally leading to DR. Double-headed arrows, interlinking process of events; single-headed arrows, one-way direction process of an event to the other event.
